Organism: Bartonella henselae (strain ATCC 49882 / DSM 28221 / CCUG 30454 / Houston 1) (Rochalimaea henselae)

Member: tRNA (guanine-N(7)-)-methyltransferase, gene trmB (BH02190), UniProt Q6G4W3, EC 2.1.1.33
  guanosine(46) in tRNA + S-adenosyl-L-methionine = N(7)-methylguanosine(46) in tRNA + S-adenosyl-L-homocysteine [RHEA:42708]
  Evidence for the pathway: by sequence model

Pathway: N(7)-methylguanine-tRNA biosynthesis (trna modification) in Bartonella henselae (strain ATCC 49882 / DSM 28221 / CCUG 30454 / Houston 1) (Rochalimaea henselae).
